MNXR131290: reaction in the MetaNetX namespace

Reaction: Arg-4-methylcoumaryl-7-amide + H2O = coumarin 120 + L-arginine
Not balanced or not checked.
EC numbers: 3.4.11; 3.4.11.1 (leucyl aminopeptidase); 3.4.11.2 (membrane alanyl aminopeptidase); 3.4.11.6 (aminopeptidase B); 3.4.22; 3.4.22.40 (bleomycin hydrolase)

The same reaction in each source database:
- SABIO-RK 13052: H2O + Arg-4-methylcoumaryl-7-amide = L-Arginine + NH2Mec
